Text mining of the figure suggests these Homo sapiens genes: PRKAR1A, PRKAR1B, PRKAR2A, PRKAR2B, PRKACA, PRKACB, PRKACG, MAPK3, AKT1, AKT2, AKT3, PIK3CA, PIK3CB, PIK3CD, PIK3CG, PIK3R3, PIK3R4, PIK3R5, PIK3R6, PIK3R1, PIK3R2, CREM, ARRB2, TCF7L2, CREB1, CREB3, CREB5, CREB3L1, CREB3L2, CREB3L3, CREB3L4, ATF1, ATF2, EPHB2, MAPK1

Caption: This illustration elucidates the mechanisms by which chronic hyperglycemia induces incretin resistance, thereby impairing insulin secretion through alterations in receptor function and signaling cascades within β-cells. Under hyperglycemic conditions, the elevation of stress-responsive transcription factors such as NF-κB, JNK, and FOXO1 constrains the transcription of incretin receptors, reducing receptor availability. Furthermore, hyperglycemia induces epigenetic modifications that increase mRNA degradation, significantly diminishing incretin receptor expression on pancreatic β-cells. Chronic hyperglycemia also enhances the activity of G protein-coupled receptor kinases (GRKs) and promotes the recruitment of β-arrestins, mechanisms that diminish receptor expression at the cell surface by facilitating receptor desensitization and internalization. These mechanisms substantially reduce receptor expression, inhibit cAMP-mediated signaling (PKA/Epac2/CREB), and disrupt signal transduction through Gq pathways (PKC/Ca²⁺ mobilization). Such alterations may significantly contribute to the development of incretin resistance, leading to a marked reduction in insulin secretion
Paper: The molecular mechanisms of incretin resistance in Type 2 Diabetes Mellitus (T2DM). Rawayh Muslim Albaghlany, et al. Nutr Diabetes. 2026;16(NA). PMC13315620, F2
Pathway figure: Chronic hyperglycemia-induced incretin resistance
